Compound: 2',6'-Dihydroxy-4'-methoxydihydrochalcone
KEGG compound C09644

Properties:
  Formula: C16H16O4
  Exact mass: 272.1049
  Mol weight: 272.29

Classification:
  Lipids > PK  Polyketides > PK12 Flavonoids > PK1212 Chalcones and dihydrochalcones
  Phytochemical compounds > Flavonoids > Flavonoids > Dihydrochalcones

Cross-references:
  CAS: 35241-55-5
  PubChem: 11834
  ChEBI: 28523
  LIPIDMAPS: LMPK12120511
  KNApSAcK: C00007929
  J-GLOBAL: J289.946I
